NECTIN1 (Homo sapiens): relations recorded in Comparative Toxicogenomics Database
This database curates links between chemicals and genes. Its gene-to-gene pairs are inferred by rule, often only because both genes are linked to the same chemical, so the cited papers may not show a direct effect.

NECTIN1 is affected by 17beta-estradiol [PMID 31614463]; 4,4'-sulfonyldiphenol [PMID 31601247]; 4-hydroxynon-2-enal [PMID 12419474]; 5-aza-2'-deoxycytidine [PMID 23300844]; Aflatoxin B2 alpha [PMID 30157460]; Arsenic Trioxide [PMID 29633893]; CGP 52608 [PMID 28238834]; FR900359 [PMID 37730182]; Lactic Acid [PMID 30851411]; N(alpha)-methyl-L-tryptophan [PMID 31054353]; N-Nitrosopyrrolidine [PMID 32234424]; acrylamide [PMID 32763439]; aflatoxin B1 [PMID 19770486, 22100608, 27153756, 30157460]; all-trans-retinoic acid [PMID 23724009, 33167477]; benzo[a]pyrene [PMID 26238291, 30157460, 31255691, 32234424]; benzo[e]pyrene [PMID 30157460]; bis(2-chloroethyl) sulfide [PMID 19845377]; cadmium dichloride [PMID 26472689]; cisplatin [PMID 23300844, 27392435, 27594783]; copper(II) sulfate [PMID 19549813]; dibenzo[a,l]pyrene [PMID 31255691]; dicrotophos [PMID 28302478]; dioxygen [PMID 26516004]; doxorubicin [PMID 29803840]; fonofos [PMID 22847954].
NECTIN1 is affected by formaldehyde [PMID 27905399]; hydrogen peroxide [PMID 20044591]; iron dichloride [PMID 35984750]; leflunomide [PMID 28988120]; methapyrilene [PMID 30157460]; ochratoxin A [PMID 29098329]; paracetamol [PMID 29067470]; parathion [PMID 22847954]; terbufos [PMID 22847954].
NECTIN1 is in a complex with RORA.